ZNF574: innate immunity interactions
Curated in InnateDB. Organism: Homo sapiens.

- APP physically associates with ZNF574 (physical association). protein array, PMID 21832049